MNXR132910: reaction in the MetaNetX namespace

Reaction: acetonitrile + H2O = acetaldehyde oxime
Mass and charge balanced.
Compounds:
- acetonitrile (MNXM15456; chebi:38472), C2H3N, charge 0, SMILES CC#N
- H2O (WATER; mnx:WATER), H2O, charge 0, SMILES [H]O[H]
- acetaldehyde oxime (MNXM728810; chebi:28465), C2H5NO, charge 0, SMILES CC=NO
EC numbers: 4.99.1.5 (Transferred entry: 4.8.1.2)

The same reaction in each source database:
- SABIO-RK 6730: Aldoxime = H2O + Acetonitrile
